Tricarboxylic acid cycle in Coxiella burnetii (strain Dugway 5J108-111)

Class: Carbohydrate metabolism

Sub-pathway: succinate from succinyl-CoA (ligase route)
Step 1 of 1: Succinate--CoA ligase [ADP-forming] subunit beta, gene sucC (CBUD_0597), UniProt A9KBQ4, EC 6.2.1.5
  succinyl-CoA + ADP + phosphate => succinate + ATP + CoA [RHEA:17661]
  succinyl-CoA + GDP + phosphate => GTP + succinate + CoA [RHEA:22120]
  Cofactors: Mg(2+)
  Evidence for the pathway: by sequence model
